HCV entrance into the host cell using PI3K/Akt pathway
MicroRNA Involvement in Signaling Pathways During Viral Infection. Madalina Gabriela Barbu, et al. Front Cell Dev Biol. 2020;8:143. PMC7075948, F2

(A) HCV entrance into the host cell using PI3K/Akt pathway. Hepatitis C virus uses a pH-dependent way in order to enter the intracellular environment of the host. The virus causes the lipids on the cellular surface to cluster (depicted in the figure through a yellow lining of the membrane), thus triggering the process of endocytosis mediated by the PI3K/Akt signaling pathway (). (B) miR-199a-5p proposed effect on PI3K/Akt pathway during HCV infection. HCV infection activates the PI3K member of the signaling pathway with the help of a viral protein known as Non-structural protein 5A (NS5A) (a). PI3K is a heterodimer formed by the two subunits, p85 and p110. The first one to be phosphorylated is the p85 subunit, followed by p110. This process represents the catalyst of the conversion between phosphatidylinositol 4,5 -bisphosphate (PIP2) and phosphatidylinositol 3,4,5 -trisphosphate (PIP3) (b). PIP3 then activates Protein kinase B (Akt) through phosphorylation (c). Signals produced by the virus in order to survive determine an inhibitory phosphorylation, mediated by the Akt, of the intracellular agents causing apoptosis, such as BCL2 associated agonist of cell death (BAD), which in turn leads to the suppression of the Caspase Cascade (d). Furthermore, the phosphorylation of Forkhead box protein O1 (FOXO1), an important transcription factor (e), stops it from translocating into the nucleus, therefore leading to an inhibition upon the pro-apoptotic genes expression (f). Prior studies have demonstrated the fact that the overexpression of miR-199a-5p plays an important role in enhancing the pro-survival PI3K/Akt pathway. Their results have shown that by decreasing the miR-199a-5p levels, the phosphorylated Akt (p-Akt) levels are also significantly diminished, therefore leading to the proposed mechanism through which miR-199a-5p exerts its actions by promoting Akt phosphorylation (g; ; ; ).

Text mining of the figure suggests these Homo sapiens genes: PLP2, SART3, AKT2, AKT3, AKT1, PIK3CA, PIK3CG, PIK3R3, PIK3R4, PIK3CB, PIK3CD, PIK3R5, PIK3R6, FOXO1, BAD, CASP1, CASP2, CASP8, CASP9, CASP14, CASP12, CASP3, CASP4, CASP5, CASP6, CASP7, CASP10
